ATXN3L (Homo sapiens): relations recorded in Comparative Toxicogenomics Database
Pathway Commons computed the links between genes from records about chemicals. Many just mean that two genes share a chemical or a treatment in the cited papers.

ATXN3L is affected by CGP 52608 [PMID 28238834]; benzo[a]pyrene [PMID 27901495]; butanal [PMID 26079696]; rotenone [PMID 29331484]; valproic acid [PMID 29154799].
ATXN3L is in a complex with RORA.